Axotomy activates the Wallerian degeneration pathway for the selective elimination and degeneration of severed axons
Axon degeneration: context defines distinct pathways. Matthew J Geden, et al. Curr Opin Neurobiol. ;39:108-115. PMC4987202, F1

Axotomy activates the Wallerian degeneration pathway for the selective elimination and degeneration of severed axons. This mechanism of axon degeneration occurs in response to the physical severing of axons from their cell bodies. Wallerian degeneration occurs independently of NGF signaling and the presence of NGF is illustrated in this context only for contrast with the axon apoptosis and axon pruning pathways.

Text mining of the figure suggests these Homo sapiens genes: SARM1, NMNAT2, NGF
Text mining of the figure suggests these Mus musculus genes: Sarm1, Nmnat2, Ngf
